Automatic matches of the figure's words to Homo sapiens gene names (unchecked): TNF, CD40, TRADD, TRAF2, TRAF3, RELB

Caption: CD30 signals through TRAFs: upon stimulation by CD30L, CD30 recruits TRAF2 via interaction with its TRAF binding motif, resulting in TRAF2 degradation. TNFR1, on the other hand, signals through TRADD leading to activation of caspases and ultimately apoptosis or activation of the classical NF-κB pathway and ultimately survival and proliferation. Signaling through CD30 depletes intracellular TRAF2 diverting signaling through TNFR1 to apoptosis []. Not all TRAF2 undergoes degradation upon CD30 stimulation. In certain ALCL cells, TRAF2 translocates to a detergent-insoluble cellular compartment, and this translocation has been associated with NF-κB pathway activation []. Activation of the classical NF-κB pathway involves activation of the IKK complex and proteasomal degradation of the IκB proteins. The proteasomal degradation of TRAF2, TRAF3, and c-IAP-1/2 which hold NIK upon recruitment by a subset of TNF receptor superfamily proteins, notably CD40, leads to the activation of the alternative NF-κB pathway via liberation and stabilization of NIK []. Activation of the alternative NF-κB pathway involves activation of IKK1 and proteolytic processing of the p100 precursor protein to the p52 subunit of NF-κB. (Illustration courtesy of Alessandro Baliani. Copyright © 2012.) CD30, cluster of differentiation 30; CD40, cluster of differentiation 40; CD30L, CD30 ligand; c-IAP1/2, cellular inhibitor of apoptosis protein; IκB, inhibitor of kappa B; IKK1/2, IκB kinase; NF-κB, nuclear factor kappa B; NIK, NF-κB inducible kinase; P, phosphate; p50, p52, p65 (RelA), RelB, p50, p52, p65 (RelA), RelB subunits of NF-κB; p100, p52 precursor subunit of NF-κB; TNF, tumor necrosis factor; TNFR1, TNF receptor 1; TRADD, TNF receptor-associated death domain; TRAF2 and TRAF3, TNF receptor-associated factor 2 and 3, respectively; Ub, ubiquitin.
Paper: Safety and efficacy of brentuximab vedotin in patients with Hodgkin lymphoma or systemic anaplastic large cell lymphoma. Christos Vaklavas, et al. Ther Adv Hematol. 2012 Aug;3(4):209-225. PMC3627331, F1
Pathway figure: CD30 signals through TRAFs: upon stimulation by CD30L, CD30 recruits TRAF2 via interaction with its TRAF binding motif, resulting in TRAF2 degradation
